agarose degradation

Source: MetaCyc pathway diagram

Identifier: PWY-6816

Processes:
1. H2O + an agarose => a neoagaro-oligosaccharide
   catalysed by: AgaB; AgaA
2. H2O + a neoagaro-oligosaccharide => 3,6-anhydro-α-L-galactopyranose + D-galactopyranose + agarobiose
   catalysed by: AhgA
